TAZ ameliorates the microglia-mediated inflammatory response via the Nrf2-ROS-NFKB pathway
PMC9043866

Possible Mus musculus genes, matched automatically to the figure's text: Casp3, Bax, H20
